RRP9 (SGD:S000006341)
GO-CAM causal activity model. Organism: Saccharomyces cerevisiae S288C.

Annotated activities:
- RRP9 has U3 snoRNA binding [PMID 23509373]
- RRP9 acts in endonucleolytic cleavage in 5'-ETS of tricistronic rRNA transcript (SSU-rRNA, 5.8S rRNA, LSU-rRNA) [PMID 11105764]
- RRP9 acts in endonucleolytic cleavage in ITS1 to separate SSU-rRNA from 5.8S rRNA and LSU-rRNA from tricistronic rRNA transcript (SSU-rRNA, 5.8S rRNA, LSU-rRNA) [PMID 11105764]
- RRP9 acts in endonucleolytic cleavage to generate mature 5'-end of SSU-rRNA from (SSU-rRNA, 5.8S rRNA, LSU-rRNA) [PMID 11105764]
Other statements:
- RRP9 (located in nucleolus) [PMID 12150911]
- RRP9 (part of 90S preribosome) [PMID 12150911]
- RRP9 (part of box C/D methylation guide snoRNP complex) [PMID 11081632]
- RRP9 (part of small-subunit processome) [PMID 12068309]